Candidate Homo sapiens genes, from OCR of the figure and alias matching: PARP3, PARP8, PARP12, PARP2, TNKS, PARP11, PARP1, PARP16, TIPARP, PARP4, TNKS2, PARP6, PARP10, PARP15, PARP14, PARP9

Caption: Poly (ADP-ribose) polymerase (PARP) is upregulated in conditions causing genotoxic stress, leading to increased single-strand break repair. In cases of homologous recombination (HR) deficiency, this becomes the main pathway for DNA repair and therefore its inhibition leads to synthetic lethality. PARPi, PARP inhibitor.
Paper: The potential for poly (ADP-ribose) polymerase inhibitors in cancer therapy. M. Javle, et al. Ther Adv Med Oncol. 2011 Nov;3(6):257-267. PMC3210467, Figure 1
Pathway figure: Poly (ADP-ribose) polymerase (PARP) is upregulated in conditions causing genotoxic stress, leading to increased single-strand break repair
